A biochemical reaction

[Equation]
Thioredoxin + Prostaglandin H2 <=> Thioredoxin disulfide + Prostaglandin F2alpha

[Compounds]
* Thioredoxin (C00342, C10H14N4O4S2R4)
* Thioredoxin disulfide (C00343, C10H12N4O4S2R4)
* Prostaglandin H2 (C00427, C20H32O5)
* Prostaglandin F2alpha (C00639, C20H34O5)

[Substrate-product pairs]
* Thioredoxin / Thioredoxin disulfide (RC00013)
* Prostaglandin H2 / Prostaglandin F2alpha (RC00671)

[Pathways]
* Arachidonic acid metabolism (map00590)
* Metabolic pathways (map01100)

The reaction described above: thioredoxin:(5Z,9alpha,11alpha,13E,15S)-9,11-epidioxy-15-hydroxy-prosta-5,13-dienoate oxidoreductase
KEGG reaction R09506

[Enzymes]
* prostamide/prostaglandin F2alpha synthase (EC 1.11.1.20)

[Orthologs]
* prostamide/prostaglandin F2alpha synthase (PRXL2B, FAM213B, K15717): human PRXL2B

[Cross-references]
* RHEA: 28217
